Lag3 (MGI:MGI:106588)
Organism: Mus musculus
Type: Gene Ontology causal activity model

Annotated activities:
- Lag3 has MHC class II protein binding; occurs in T cell [direct assay: PMID 12421911]
- Lag3 has MHC class II protein binding [sequence orthology: PMID 9159144]
- Lag3 acts causally upstream of or within cell surface receptor signaling pathway (occurs in T cell) [direct assay: PMID 12421911]
- Lag3 acts causally upstream of or within negative regulation of T cell activation [direct assay: PMID 12421911]
- Lag3 acts causally upstream of or within negative regulation of interleukin-2 production [direct assay: PMID 12421911]
- Lag3 acts causally upstream of or within positive regulation of natural killer cell mediated cytotoxicity [direct assay: PMID 8602528]
- Lag3 has transmembrane signaling receptor activity; occurs in T cell [direct assay: PMID 12421911]
Other statements:
- Lag3 (located in external side of plasma membrane (part of T cell)) [direct assay: PMID 12421911]
- Lag3 (located in external side of plasma membrane (part of natural killer cell)) [direct assay: PMID 8602528]